Pathway figure: Function and Molecular Mechanism of the DNA Damage Response in Immunity and Cancer Immunotherapy
Paper: Function and Molecular Mechanism of the DNA Damage Response in Immunity and Cancer Immunotherapy. Zu Ye, et al. Front Immunol. 2021;12:797880. PMC8712645, F4
Candidate Homo sapiens genes, from OCR of the figure and alias matching: CGAS, CD28, CTLA4

Caption: DDR Inhibition and Antitumor Immunity. DDR Inhibition and DDR defects can increase cytosolic DNA that activates the cGAS to generate cGAMP and promote tumor neoantigen production. cGAMP can activate cell intrinsic STING pathway and spread the immunity to bystander cells. All these factors contribute to an inflammatory tumor microenvironment and promote the recruitment of cytotoxic CD8+ T cells and constrict cancer growth effectively. Combining DDR inhibition (such as PARP or PARG inhibition) with Immune checkpoint blockade (including PD-1/PD-L1 or CTLA4 blockade) may be a promising strategy with the potential to improve survival outcomes.
